Text mining of the figure suggests these Homo sapiens genes: GAPDH, MRPS7

Caption: Note that both OXPHOS and the glycolytic pathway jointly contribute to ATP production. Doxycycline inhibits mitochondrial biogenesis and OXPHOS, by acting via mitochondrial ribosomal proteins (MRPs); Vitamin C inhibits glycolytic metabolism by targeting and inhibiting the enzyme GAPDH. Therefore, their use together, as a sequential drug combination, will more severely target cell metabolism and energy production, thereby preventing or blocking the propagation of CSCs.
Paper: Vitamin C and Doxycycline: A synthetic lethal combination therapy targeting metabolic flexibility in cancer stem cells (CSCs). Ernestina Marianna De Francesco, et al. Oncotarget. 2017 Sep 15;8(40):67269-67286. PMC5620172, F12
Pathway figure: Vitamin C and Doxycycline: A synthetic lethal combination therapy targeting metabolic flexibility in cancer stem cells (CSCs)
